Androsta-1,4-diene-3,17-dione (cpd21377) in ModelSEED biochemistry

formula C19H24O2, charge 0, mass 284.0; SMILES C[C@]12C=CC(=O)C=C1CC[C@@H]1[C@@H]2CC[C@]2(C)C(=O)CC[C@@H]12; InChIKey LUJVUUWNAPIQQI-QAGGRKNESA-N

Synonyms: 1,4-Androstadiene-3,17-dione; 1-Dehydroandrostenedione; ADD; Androstadienedione; Boldione

KEGG C20144; MetaCyc CPD-13704; ChEBI 40799

Formed in:
- Androstenedione + A <=> AH2 + Androsta-1,4-diene-3,17-dione (rxn16722, EC 1.3.99.4)
- Androstenedione + Acceptor <=> Androsta-1,4-diene-3,17-dione + Donor-H2 (rxn23127, EC 1.3.99.4)
- Androstenedione + Sulfur-Acceptors <=> 2 H+ + Androsta-1,4-diene-3,17-dione + Donor-H2 (rxn53065)
- Sulfur-Acceptors + 5alpha-androst-1-ene-3,17-dione <=> 2 H+ + Androsta-1,4-diene-3,17-dione + Donor-H2 (rxn53066)
- Acceptor + 5alpha-androst-1-ene-3,17-dione <=> Androsta-1,4-diene-3,17-dione + Donor-H2 (rxn58904)
Consumed in:
- NADH + O2 + H+ + Androsta-1,4-diene-3,17-dione => H2O + NAD + 9alpha-Hydroxyandrosta-1,4-diene-3,17-dione (rxn16701, EC 1.14.13.142)
- O2 + 2 H+ + Androsta-1,4-diene-3,17-dione + 2 Reduced-ferredoxins <=> H2O + 9alpha-Hydroxyandrosta-1,4-diene-3,17-dione + 2 Oxidized-ferredoxins (rxn44693)
- O2 + 2 H+ + Androsta-1,4-diene-3,17-dione + 2 reduced [2Fe-2S]-[ferredoxin] <=> H2O + 9alpha-Hydroxyandrosta-1,4-diene-3,17-dione + 2 oxidized [2Fe-2S]-[ferredoxin] (rxn50059)